# PLCG2
Organism: Homo sapiens

Complexes listed under this subunit:
- PLCG2 x12 [PDB; PDB:2w2w]
- PLC-gamma-2-SLP-76 complex: PLCG2, LCP2 [CORUM, Compleat; PMID 10469124]